Batabulin
KEGG drug group DG01412

[Members]
  D06560  Batabulin (USAN/INN)
  D03059  Batabulin sodium (USAN)
